iMM1415: Intracellular source/sink
Organism: Mus musculus
3 reactions.

Boundary reactions, golgi apparatus, both ways: T antigen (core 1).
Boundary reactions, cytosol, closed by default: L-Citrulline.
Boundary reactions, endoplasmic reticulum, both ways: Glycophosphatidylinositol (GPI)-anchored protein precursor.